Proposed molecular models for rice saline–alkaline tolerance
Integrated Transcriptomic and Metabolomic Analyses Uncover the Differential Mechanism in Saline–Alkaline Tolerance between Indica and Japonica Rice at the Seedling Stage. Jianyong Wang, et al. Int J Mol Sci. 2023 Aug;24(15). PMC10418499, F7

Proposed molecular models for rice saline–alkaline tolerance. Under the saline–alkaline stress, in contrast to Chao2R, RPY geng may be more inclined to active the downstream transcription factors through these genes’ cascade regulation between the plant hormone signaling transduction pathway and the plant MAPK signaling pathway, then activating these metabolic processes, including lipids, alkaloids, and phenolic acids, which ultimately improves the ability of ROS scavenging, osmotic pressure, plasma membrane fluidity, energy metabolism, and total antioxidants

Candidate Homo sapiens genes, from OCR of the figure and alias matching: MAPK1, MAPK3, MAPK11, MAPK12, MAPK13, MAPK14, MAPK8, MAPK9, MAPK10, XK, NLRP1, PAM, LRIT1, SHCBP1, LOX
